iAM_Pf480: Transport of unknown mechanism
Organism: Plasmodium falciparum 3D7
1 reaction.
The model file names no subsystems; reactions are grouped by the subsystem or pathway that their identifiers have in BiGG, VMH, KEGG or MetaCyc, so a group may be only a fragment of its pathway.

reaction | equation | compartment | EC | gene rule | PMID
THMtrbc: Thiamine transprot (passive - red blood cell) | Thiamin [extracellular space] ⇌ Thiamin [cytosol] | several | - | - | -